RHEA:74799: 2-(9Z-octadecenoyl)-sn-glycero-3-phosphocholine + octadecanoyl-CoA = 1-octadecanoyl-2-(9Z-octadecenoyl)-sn-glycero-3-phosphocholine + CoA

Left side:
- 2-(9Z-octadecenoyl)-sn-glycero-3-phosphocholine [2-oleoyl-sn-glycero-3-phosphocholine]: CHEBI:76071; formula C26H52NO7P, charge 0; SMILES CCCCCCCC/C=C\CCCCCCCC(=O)O[C@H](CO)COP(=O)([O-])OCC[N+](C)(C)C
- octadecanoyl-CoA [stearoyl-CoA(4−)]: CHEBI:57394; formula C39H66N7O17P3S, charge -4; SMILES CCCCCCCCCCCCCCCCCC(=O)SCCNC(=O)CCNC(=O)[C@H](O)C(C)(C)COP(=O)([O-])OP(=O)([O-])OC[C@H]1O[C@@H](n2cnc3c(N)ncnc32)[C@H](O)[C@@H]1OP(=O)([O-])[O-]
Right side:
- 1-octadecanoyl-2-(9Z-octadecenoyl)-sn-glycero-3-phosphocholine [1-stearoyl-2-oleoyl-sn-glycero-3-phosphocholine]: CHEBI:75034; formula C44H86NO8P, charge 0; SMILES CCCCCCCC/C=C\CCCCCCCC(=O)O[C@H](COC(=O)CCCCCCCCCCCCCCCCC)COP(=O)([O-])OCC[N+](C)(C)C
- CoA [coenzyme A(4−)]: CHEBI:57287; formula C21H32N7O16P3S, charge -4; SMILES CC(C)(COP(=O)([O-])OP(=O)([O-])OC[C@H]1O[C@@H](n2cnc3c(N)ncnc32)[C@H](O)[C@@H]1OP(=O)([O-])[O-])[C@@H](O)C(=O)NCCC(=O)NCCS
Reaction SMILES (left to right): CCCCCCCC/C=C\CCCCCCCC(=O)O[C@H](CO)COP(=O)([O-])OCC[N+](C)(C)C.CCCCCCCCCCCCCCCCCC(=O)SCCNC(=O)CCNC(=O)[C@H](O)C(C)(C)COP(=O)([O-])OP(=O)([O-])OC[C@H]1O[C@@H](N2C=NC3=C2N=CN=C3N)[C@H](O)[C@@H]1OP(=O)([O-])[O-]>>CCCCCCCC/C=C\CCCCCCCC(=O)O[C@H](COC(=O)CCCCCCCCCCCCCCCCC)COP(=O)([O-])OCC[N+](C)(C)C.CC(C)(COP(=O)([O-])OP(=O)([O-])OC[C@H]1O[C@@H](N2C=NC3=C2N=CN=C3N)[C@H](O)[C@@H]1OP(=O)([O-])[O-])[C@@H](O)C(=O)NCCC(=O)NCCS
Status: approved, chemically balanced.
Gene Ontology function: GO:0047190 2-acylglycerophosphocholine O-acyltransferase activity
Specific form of: a 2-acyl-sn-glycero-3-phosphocholine + an acyl-CoA = a 1,2-diacyl-sn-glycero-3-phosphocholine + CoA (RHEA:10332)

Enzymes curated in Swiss-Prot (4 proteins, 2 organisms):
- Homo sapiens (Human): LPCAT4, Lysophospholipid acyltransferase LPCAT4 (Q643R3; physiological direction left-to-right; experimental; PMID:41740885); LPGAT1, Acyl-CoA:lysophosphatidylglycerol acyltransferase 1 (Q92604; experimental; PMID:36049524)
- Mus musculus (Mouse): Lpcat4, Lysophospholipid acyltransferase LPCAT4 (Q6NVG1; physiological direction left-to-right; by similarity); Lpgat1, Acyl-CoA:lysophosphatidylglycerol acyltransferase 1 (Q91YX5; by similarity)

Literature: PMID:41740885, PMID:36049524
